EC 2.4.2.1: purine-nucleoside phosphorylase (BRENDA) (part 7 of 13)
Reaction: purine deoxyribonucleoside + phosphate = purine + 2-deoxy-alpha-D-ribose 1-phosphate

Deng, H.; Cross, S.M.; McGlinchey, R.P.; Hamilton, J.T.; OHagan, D. In vitro reconstituted biotransformation of 4-fluorothreonine from fluoride ion: application of the fluorinase (2008), Chem. Biol., 15, 1268-1276.
Organisms: Streptomyces cattleya
Function: physiological function (part of 4-fluorothreonine biosynthesis)
Cloning: expression in Escherichia coli BL21
Names used: flB; PNP; purine nucleoside phosphorylase

Kamath, V.P.; Juarez-Brambila, J.J.; Morris, P.E. Synthesis of labeled BCX-4208, a potent inhibitor of purine nucleoside phosphorylase (2009), Drug Test. Anal., 1, 125-127.
Organisms: Homo sapiens
Inhibitors (-): 7-[[(3R,4R)-4-hydroxy-3-(hydroxymethyl)pyrrolidin-2-yl]methyl]-3,5-dihydro-4H-pyrrolo[3,2-d]pyrimidin-4-one (i.e. BCX-4208, mimics the charged ribosyl oxocarbenium ion formed during the transition state)
Ki: 0.000000016 mM for 7-[[(3R,4R)-4-hydroxy-3-(hydroxymethyl)pyrrolidin-2-yl]methyl]-3,5-dihydro-4H-pyrrolo[3,2-d]pyrimidin-4-one

Aytekin, C.; Dogu, F.; Tanir, G.; Guloglu, D.; Santisteban, I.; Hershfield, M.S.; Ikinciogullari, A. Purine nucleoside phosphorylase deficiency with fatal course in two sisters (2010), Eur. J. Pediatr., 169, 311-314.
Organisms: Homo sapiens
Variants: A117T (mutation leading to purine-nucleoside phosphorylase deficiency, occuring in two sisters)
Application: medicine (mutation A117 leads to purine-nucleoside phosphorylase deficiency. Mutation occured in two sisters with a fatal course due to delay in diagnosis. The first patient developed a liver abscess by Aspergillus fumigatus and the second patient developed Mycobacterium tuberculosis complex lymphadenitis and probable pulmonary tuberculosis due to disseminated BCG infection. The patients also suffered from sclerosing cholangitis)

Visser, D.F.; Hennessy, F.; Rashamuse, K.; Louw, M.E.; Brady, D. Cloning, purification and characterisation of a recombinant purine nucleoside phosphorylase from Bacillus halodurans Alk36 (2010), Extremophiles, 14, 185-192.
Organisms: Halalkalibacterium halodurans, Halalkalibacterium halodurans Alk36
Protein: PNP1 (C7FLN0) [Halalkalibacterium halodurans, Halalkalibacterium halodurans Alk36]
Substrates and products: guanosine + phosphate -> guanine + alpha-D-ribose 1-phosphate [Halalkalibacterium halodurans, Halalkalibacterium halodurans Alk36]; inosine + phosphate -> hypoxanthine + alpha-D-ribose 1-phosphate [Halalkalibacterium halodurans, Halalkalibacterium halodurans Alk36]
KM: 0.206 mM for guanosine (pH 7.5) [Halalkalibacterium halodurans]; 0.236 mM for Inosine (pH 7.5) [Halalkalibacterium halodurans]
kcat: 12 s-1 for guanosine (pH 7.5) [Halalkalibacterium halodurans]; 28000 s-1 for Inosine (pH 7.5) [Halalkalibacterium halodurans]
kcat/KM: 58.7 mM-1 s-1 for guanosine (pH 7.5) [Halalkalibacterium halodurans]; 120000 mM-1 s-1 for Inosine (pH 7.5) [Halalkalibacterium halodurans]
Specific activity: 30.23 µmol/min/mg (pH 7.5, substrate inosine) [Halalkalibacterium halodurans]
pH optimum: 7 [Halalkalibacterium halodurans]
pH range: 5.7-8.4 [Halalkalibacterium halodurans]
Temperature optimum: 70 °C [Halalkalibacterium halodurans]
Temperature range: 32-74 °C (more than 60% of maximum activity) [Halalkalibacterium halodurans]
Thermal stability: 60 °C (half-life 20.8 h) [Halalkalibacterium halodurans]
Cloning: expression in Escherichia coli [Halalkalibacterium halodurans]
Purification: recombinant protein [Halalkalibacterium halodurans]

Cacciapuoti, G.; Peluso, I.; Fuccio, F.; Porcelli, M. Purine nucleoside phosphorylases from hyperthermophilic Archaea require a CXC motif for stability and folding (2009), FEBS J., 276, 5799-5805.
Organisms: Pyrococcus furiosus
Substrates and products: enzyme is able to reactivate scrambled RNaseA
Variants: C254S/C256S (after denaturation using 6 M guadinium HCl, mutant achieves a recovery of catalytic activity of 46%)
Renaturation: the CXC motif is necessary to obtain complete renaturation from the unfolded state. After denaturation using 6 M guadinium HCl, wild-type is able to achieve a recovery of catalytic activity of 90%. Sequence NH2-RRCGCKD-COOH acts as in vitro catalyst of oxidative protein folding

Bourdelas, A.; Li, H.Y.; Carron, C.; Shi, D.L. Dynamic expression pattern of distinct genes in the presomitic and somitic mesoderm during Xenopus development (2009), Int. J. Dev. Biol., 53, 1075-1079.
Organisms: Xenopus laevis
Expression: down-regulated (at early gastrula stage weak expression in lateral and ventral marginal zone, restricted expression from end of neurolation onward); up-regulated (high expression patterns at gastrulation in dorsal marginal region; at neurula stage strong expression in posterior region above the blastopore and in deep layer of neural plate)
Source tissue: blastopore (posterior region above blastopore); embryo; endoderm; gastrula (marginal zone, high level in dorsal region); larva; mesoderm; neural plate; neurula; somite; tailbud stage
Names used: PNP; purine nucleoside phosphorylase

Madrid, D.C.; Ting, L.M.; Waller, K.L.; Schramm, V.L.; Kim, K. Plasmodium falciparum purine nucleoside phosphorylase is critical for viability of malaria parasites (2008), J. Biol. Chem., 283, 35899-35907.
Organisms: Plasmodium falciparum
Protein: PNP (Q8T9Z7) (3D7)
Substrates and products: 5'-methylthioinosine + phosphate -> hypoxanthine + 5-methylthio-alpha-D-ribose 1-phosphate; inosine + phosphate -> hypoxanthine + alpha-D-ribose 1-phosphate
Inhibitors (-): 2'-deoxy-immucillin-G; 2'-deoxy-immucillin-H; 5'-methylthio-immucillin-H; immucillin-H
IC50: 0.0000064 mM for 2'-deoxy-immucillin-G (gene disruption mutant, pH 7.4); 0.0000085 mM for immucillin-H (gene disruption mutant, pH 7.4); 0.000016 mM for 2'-deoxy-immucillin-H (gene disruption mutant, pH 7.4); 0.000043 mM for immucillin-H (wild-type, pH 7.4); 0.000086 mM for 5'-methylthio-immucillin-H (wild-type, pH 7.4); 0.00044 mM for 2'-deoxy-immucillin-H (wild-type, pH 7.4); 0.00053 mM for 2'-deoxy-immucillin-G (wild-type, pH 7.4); 0.0009 mM for 5'-methylthio-immucillin-H (gene disruption mutant, pH 7.4)
Specific activity: 0.016 µmol/min/mg (substrate 5'-methylthioinosine, pH 7.4); 0.023 µmol/min/mg (substrate inosine, pH 7.4)
Function: physiological function (targeted gene disruption results in loss of enzyme activity in lysate, with normal activity of adenosine deaminase. Mutant parasites show a greater requirement for exogenous purines and a severe growth defect at physiological concentrations of hypoxanthine. The mutant parasites are more sensitive to purine nucleoside phosphorylase inhibitors that bind human purine nucelotide phosphorylase tighter and less sensitive to inhibitor 5'-methylthio-immucillin-H)
Variants: targeted gene disruption results in loss of enzyme activity in lysate, with normal activity of adenosine deaminase. Mutant parasites show a greater requirement for exogenous purines and a severe growth defect at physiological concentrations of hypoxanthine. The mutant parasites are more sensitive to purine nucelotide phosphorylase inhibitors that bind human purine nucelotide phosphorylase tighter and less sensitive to inhibitor 5'-methylthio-immucillin-H

Afshar, S.; Olafsen, T.; Wu, A.; Morrison, S. Characterization of an engineered human purine nucleoside phosphorylase fused to an anti-her2/neu single chain Fv for use in ADEPT (2009), J. Exp. Clin. Cancer Res., 28, 147.
Organisms: Homo sapiens
Substrates and products: 2-fluoro-2-deoxyadenosine + phosphate -> adenine + 2-fluoro-2-deoxy-alpha-D-ribose 1-phosphate (no substrate for wild-type, substrate of double mutant E201Q/N243D); guanosine + phosphate -> guanine + alpha-D-ribose 1-phosphate
KM: 0.059 mM for guanosine (mutant E201Q/N243D); 0.264 mM for 2-fluoro-2'-deoxyadenosine (mutant E201Q/N243D)
kcat: 0.155 s-1 for 2-fluoro-2'-deoxyadenosine (mutant E201Q/N243D); 60 s-1 for guanosine (mutant E201Q/N243D)
kcat/KM: 568 mM-1 s-1 for 2-fluoro-2'-deoxyadenosine (mutant E201Q/N243D); 1020 mM-1 s-1 for guanosine (mutant E201Q/N243D)
Variants: E201Q/N243D (unlike wild-type, mutant is able to cleave prodrugs 2-fluoro-2'-deoxyadenosine, Cladribine, and 2-fluoroadenosine)
Application: medicine (use of mutant E201Q/N243D in Antibody Dependent Enzyme Prodrug Therapy ADEPT by fusion to the human anti-HER2/neu single chain Fv. In vitro the construct binds specifically to HER2/neu expressing tumor cells and localizes the enzyme to tumor cells, where the enzymatic activity of the mutant, but not the wild type enzyme, results in phosphorolysis of the prodrug, 2-fluoro-2'-deoxyadenosine to the cytotoxic drug 2-fluoroadenine causing inhibition of tumor cell proliferation)

Liao, P.; Toro, A.; Min, W.; Lee, S.; Roifman, C.M.; Grunebaum, E. Lentivirus gene therapy for purine nucleoside phosphorylase deficiency (2008), J. Gene Med., 10, 1282-1293.
Organisms: Homo sapiens
Variants: construction of lentiviral vectors containing the human purine-nucleoside phosphorylase gene
Application: medicine construction of lentiviral vectors containing the human purine-nucleoside phosphorylase gene and transduction of lymphocytes from a purine nucelotide phosphorylase-deficient patient as well as lymphocytes, fibroblasts and bone marrow from purine nucelotide phosphorylase-deficient mice. Transduction significantly increases purine nucelotide phosphorylase expression in purine nucelotide phosphorylase-deficient human lymphocytes, murine lymphocytes, fibroblasts and bone marrow cells. Lenti-purine nucelotide phosphorylase transduction also significantly improves the proliferation of PNP-/- murine lymphocyte and survival of irradiated purine nucelotide phosphorylase-/- fibroblasts. Transduced purine nucelotide phosphorylase-/- bone marrow cells transplanted into purine nucelotide phosphorylase-/- mice express purine nucelotide phosphorylase in vivo, partially restore urinary uric acid secretion, show improved thymocytes maturation, increased weight gain and extended survival of the mice. 12 weeks after transplant, the benefit of lenti-purine nucelotide phosphorylase transduced cells and normal bone marrow diminishes and the percentage of engrafted donor cells decrease

Clinch, K.; Evans, G.B.; Froehlich, R.F.; Furneaux, R.H.; Kelly, P.M.; Legentil, L.; Murkin, A.S.; Li, L.; Schramm, V.L.; Tyler, P.C.; Woolhouse, A.D. Third-generation immucillins: syntheses and bioactivities of acyclic immucillin inhibitors of human purine nucleoside phosphorylase (2009), J. Med. Chem., 52, 1126-1143.
Organisms: Homo sapiens, Mus musculus
Substrates and products: inosine + phosphate -> hypoxanthine + alpha-D-ribose 1-phosphate [Mus musculus, Homo sapiens]
Inhibitors (-): 2-amino-7-([[(2R,3S)-1,3,4-trihydroxybutan-2-yl]amino]methyl)-3,5-dihydro-4Hpyrrolo[3,2-d]pyrimidin-4-one (i.e. DATMe-immucillin-G) [Homo sapiens]; 2-amino-7-[[(1,3-dihydroxypropan-2-yl)amino]methyl]-3,5-dihydro-4H-pyrrolo[3,2-d]pyrimidin-4-one (i.e. SerMe-immucillin-G) [Homo sapiens]; 7-[[(1,3-dihydroxypropan-2-yl)amino]methyl]-3,5-dihydro-4H-pyrrolo[3,2-d]pyrimidin-4-one (i.e. SerMe-immucillin-H. Kd-value 5.2 pM) [Homo sapiens]; 7-[[(1,3-dihydroxypropan-2-yl)amino]methyl]-3,5-dihydro-4H-pyrrolo[3,2-d]pyrimidin-4-one (i.e. SerMe-immucillin-H. Inhibitor is orally available with a long residence time on blood enzyme) [Mus musculus]; immucillin-H [Homo sapiens]
Ki: 0.0000000021 mM for 2-amino-7-[[(1,3-dihydroxypropan-2-yl)amino]methyl]-3,5-dihydro-4H-pyrrolo[3,2-d]pyrimidin-4-one [Homo sapiens]; 0.0000000034 mM for 2-amino-7-([[(2R,3S)-1,3,4-trihydroxybutan-2-yl]amino]methyl)-3,5-dihydro-4Hpyrrolo[3,2-d]pyrimidin-4-one [Homo sapiens]

Pauli, I.; Timmers, L.F.; Caceres, R.A.; Basso, L.A.; Santos, D.S.; de Azevedo, W.F. Molecular modeling and dynamics studies of purine nucleoside phosphorylase from Bacteroides fragilis (2009), J. Mol. Model., 15, 913-922.
Organisms: Bacteroides fragilis
Crystal structure: homology modeling of complexes with ligands guanine, guanosine, 3-deoxyguanosine, 7-methyl-6-thioguanosine, acyclovir and inosine. The structure of the model is stable during molecular dynamics simulation, and does not exhibit loosely structured loop regions or domain terminals

Zanchi, F.B.; Caceres, R.A.; Stabeli, R.G.; de Azevedo, W.F. Molecular dynamics studies of a hexameric purine nucleoside phosphorylase (2010), J. Mol. Model., 16, 543-550.
Organisms: Plasmodium falciparum
Crystal structure: molecular dynamics simulation in ligand free form and in complex with immucillin and sulfate. The overall structures are stable along the molecular dynamics simulations

Caceres, R.A.; Timmers, L.F.; Pauli, I.; Gava, L.M.; Ducati, R.G.; Basso, L.A.; Santos, D.S.; de Azevedo, W.F. Crystal structure and molecular dynamics studies of human purine nucleoside phosphorylase complexed with 7-deazaguanine (2010), J. Struct. Biol., 169, 379-388.
Organisms: Homo sapiens
Protein: PNP (P00491)
Inhibitors (-): 7-Deazaguanine
Ki: 0.2 mM for 7-Deazaguanine (pH 7.6, 25°C)
Crystal structure: in complex with 7-deazaguanine, to 2.75 A resolution. Two intermolecular hydrogen bonds involve the residues Glu201 and Asn243

Ting, L.M.; Gissot, M.; Coppi, A.; Sinnis, P.; Kim, K. Attenuated Plasmodium yoelii lacking purine nucleoside phosphorylase confer protective immunity (2008), Nat. Med., 14, 954-958.
Organisms: Plasmodium falciparum, Plasmodium yoelii
Substrates and products: 2'-deoxyinosine + phosphate -> alpha-D-2-deoxyribose 1-phosphate + hypoxanthine [Plasmodium falciparum, Plasmodium yoelii]; guanosine + phosphate -> guanine + alpha-D-ribose 1-phosphate [Plasmodium falciparum, Plasmodium yoelii]; inosine + phosphate -> hypoxanthine + alpha-D-ribose 1-phosphate [Plasmodium falciparum, Plasmodium yoelii]; methylthioinosine + phosphate -> methylthiohypoxanthine + alpha-D-ribose 1-phosphate [Plasmodium falciparum, Plasmodium yoelii]
KM: 0.0047 mM for Inosine (pH 7.4) [Plasmodium falciparum]; 0.005 mM for Methylthioinosine (pH 7.4) [Plasmodium yoelii]; 0.0086 mM for Inosine (pH 7.4) [Plasmodium yoelii]; 0.0089 mM for guanosine (pH 7.4) [Plasmodium yoelii]; 0.0094 mM for guanosine (pH 7.4) [Plasmodium falciparum]; 0.0108 mM for Methylthioinosine (pH 7.4) [Plasmodium falciparum]; 0.079 mM for 2'-deoxyinosine (pH 7.4) [Plasmodium yoelii]; 0.091 mM for 2'-deoxyinosine (pH 7.4) [Plasmodium falciparum]
kcat: 0.9 s-1 for 2'-deoxyinosine (pH 7.4) [Plasmodium falciparum]; 1.1 s-1 for Inosine (pH 7.4) [Plasmodium falciparum]; 1.2 s-1 for 2'-deoxyinosine (pH 7.4) [Plasmodium yoelii]; 2.6 s-1 for guanosine (pH 7.4) [Plasmodium falciparum]; 2.6 s-1 for Methylthioinosine (pH 7.4) [Plasmodium falciparum]; 3.4 s-1 for Methylthioinosine (pH 7.4) [Plasmodium yoelii]; 3.5 s-1 for Inosine (pH 7.4) [Plasmodium yoelii]; 3.8 s-1 for guanosine (pH 7.4) [Plasmodium yoelii]
kcat/KM: 9.9 mM-1 s-1 for 2'-deoxyinosine (pH 7.4) [Plasmodium falciparum]; 15.2 mM-1 s-1 for 2'-deoxyinosine (pH 7.4) [Plasmodium yoelii]; 234 mM-1 s-1 for Inosine (pH 7.4) [Plasmodium falciparum]; 240.7 mM-1 s-1 for Methylthioinosine (pH 7.4) [Plasmodium falciparum]; 289 mM-1 s-1 for guanosine (pH 7.4) [Plasmodium falciparum]; 4069 mM-1 s-1 for Inosine (pH 7.4) [Plasmodium yoelii]; 4269 mM-1 s-1 for guanosine (pH 7.4) [Plasmodium yoelii]; 6800 mM-1 s-1 for Methylthioinosine (pH 7.4) [Plasmodium yoelii]
Function: physiological function (parasites lacking purine nucelotide phosphorylase due to gene disruption are attenuated and clear in mice. Although able to form gametocytes, purine nucelotide phosphorylase-deficient parasites do not form oocysts in mosquito midguts and are not transmitted from mosquitoes to mice. Mice given purine nucelotide phosphorylase-deficient parasites are immune to subsequent challenge to a lethal inoculum of Plasmodium yoelii YM and to challenge from strain Plasmodium yoelii 17XNL) [Plasmodium yoelii]

Ho, M.C.; Shi, W.; Rinaldo-Matthis, A.; Tyler, P.C.; Evans, G.B.; Clinch, K.; Almo, S.C.; Schramm, V.L. Four generations of transition-state analogues for human purine nucleoside phosphorylase (2010), Proc. Natl. Acad. Sci. USA, 107, 4805-4812.
Organisms: Homo sapiens
Protein: PNP (P00491)
Inhibitors (-): DADMe-immucillin-H; DATMe-immucillin-H; immucillin-H; SerMe-immucillin-H
Crystal structure: in complex with transition-state analogues immucillin-H, DADMe-immucillin-H, DATMe-immucillin-H, and immucillin-H, to 2.4 A to 2.5 A resolution. Inhibitor binding sites of purine nucelotide phosphorylase are near the C-terminal region of the 6-stranded beta-sheet. The purine base binding region consists primarily of hydrophobic residues including Phe200, Val217, Met219, Val245, and Val260. Purine base interactions also include the polar residues Glu201 and Asn243 as hydrogen bond acceptors from the NH1 and NH7 groups of 9-deazahypoxanthine. Asn243 also donates hydrogen bonds to O6 of the deazapurine, except in the case of immucillin-H. Features of tight binding are ion-pair formation between bound phosphate or its mimic and inhibitor cation, leaving-group interactions to N1, O6, and N7 of 9-deazahypoxanthine, interaction between phosphate and inhibitor hydroxyl groups, and His257 interacting with the 5'-hydroxyl group

Timmers, L.F.; Caceres, R.A.; Basso, L.A.; Santos, D.S.; De Azevedo, W.F. Structural bioinformatics study of PNP from Listeria monocytogenes (2008), Protein Pept. Lett., 15, 843-849.
Organisms: Listeria monocytogenes
Crystal structure: modeling of complexes with ligands acyclovir, guanine, 7-methyl-6-thioguanosine, 3-deoxyguanosine, guanosine and inosine and comparative analysis of models with human and Liseria monocytogenes enzymes

Afshar, S.; Sawaya, M.R.; Morrison, S.L. Structure of a mutant human purine nucleoside phosphorylase with the prodrug, 2-fluoro-2-deoxyadenosine and the cytotoxic drug, 2-fluoroadenine (2009), Protein Sci., 18, 1107-1114.
Organisms: Homo sapiens
Protein: PNP (P00491)
Variants: E201Q/N243D (crystallization data)
Crystal structure: mutant E201Q/N243D in complex with prodrug 2-fluoro-2'-deoxyadenosine and with 2-fluoroadenine. The overall fold of the mutant is nearly identical to the wild type enzyme. The residues Gln201 and Asp243 introduced by the mutation form hydrogen bond contacts with 2-fluoro-2'-deoxyadenosine that result in its binding and catalysis. Comparison of complexes suggest that the side chains of Gln201 and Asp243 as well as the purine base rotate during catalysis possibly facilitating cleavage of the glycosidic bond

Aberg, A.M.; Ronquist, G.; Haney, M.; Waldenstrom, A. Effects of some modulators on purine nucleoside phosphorylase activity in myocardial tissue (2010), Scand. J. Clin. Lab. Invest., 70, 8-14.
Organisms: Sus scrofa
Substrates and products: 2-amino-6-mercapto-7-methylpurine ribonucleoside + phosphate -> alpha-D-ribose 1-phosphate + 2-amino-6-mercapto-7-methylpurine
Activators (+): EDTA; staurosporine (stimulation); thapsigargin (stimulation)
Inhibitors (-): adenosine (1 mM, about 20% inhibition); EGTA
Source tissue: heart (similar activity for ischemic tissue and normal tissue of hte same heart)
pH range: 6-6.8
Temperature optimum: 37 °C
Application: analysis (determination of enzymic activity using commercially available substrate 2-amino-6-mercapto-7-methylpurine ribonucleoside and photometric assessment of the reaction)

Eustaquio, A.S.; McGlinchey, R.P.; Liu, Y.; Hazzard, C.; Beer, L.L.; Florova, G.; Alhamadsheh, M.M.; Lechner, A.; Kale, A.J.; Kobayashi, Y.; Reynolds, K.A.; Moore, B.S. Biosynthesis of the salinosporamide A polyketide synthase substrate chloroethylmalonyl-coenzyme A from S-adenosyl-L-methionine (2009), Proc. Natl. Acad. Sci. USA, 106, 12295-12300.
Organisms: Salinispora tropica
Protein: salT (B0L7E7) (gene salT)
Substrates and products: 5'-chloro-5'-deoxy-adenosine + phosphate -> 5-chloro-5-deoxy-D-ribose 1-phosphate + adenine
Function: malfunction (the salT-deficient mutant strain shows reduced salinosporamide A and salinosporamide B synthesis); metabolism (the enzyme is involved in the chloroethylmalonyl-CoA biosynthetic pathway, overview)
Variants: generation of a salT-deficient mutant strain
Names used: purine nucleoside phosphorylase; SalT

Martins, N.H.; Meza, A.N.; Santos, C.R.; de Giuseppe, P.O.; Murakami, M.T. Molecular cloning, overexpression, purification, crystallization and preliminary X-ray diffraction analysis of a purine nucleoside phosphorylase from Bacillus subtilis strain 168 (2011), Acta Crystallogr. Sect. F, 67, 618-622.
Organisms: Bacillus subtilis, Bacillus subtilis 168
Protein: deoD (O34925) [Bacillus subtilis, Bacillus subtilis 168]
Molecular weight: 164200 Da (gel filtration) [Bacillus subtilis]
Crystal structure: Crystals belonging to space groups P321, P212121, P6322 and H32 are grown in distinct conditions with pH values ranging from 4.2 to 10.5. The crystals diffracts to maximum resolutions ranging from 2.65 to 1.70 A [Bacillus subtilis]
Cloning: expression in Escherichia coli [Bacillus subtilis]
Names used: DeoD [Bacillus subtilis]

Almendros, M.; Berenguer, J.; Sinisterra, J. Thermus thermophilus nucleoside phosphorylases active in the synthesis of nucleoside analogues (2012), Appl. Environ. Microbiol., 78, 3128-3135.
Organisms: Thermus thermophilus, Thermus thermophilus HB27 / ATCC BAA-163 / DSM 7039
Protein: TT_C1070 (Q72IR2) [Thermus thermophilus, Thermus thermophilus HB27 / ATCC BAA-163 / DSM 7039]
Substrates and products: 2'-deoxyguanosine + phosphate -> guanine + 2-deoxy-alpha-D-ribose 1-phosphate (product: 22.5% phosphorolysis of substrate within 30 min) [Thermus thermophilus, Thermus thermophilus HB27 / ATCC BAA-163 / DSM 7039]; 2'-deoxyinosine + phosphate -> hypoxanthine + 2-deoxy-alpha-D-ribose 1-phosphate (product: 40.5% phosphorolysis of substrate within 30 min) [Thermus thermophilus, Thermus thermophilus HB27 / ATCC BAA-163 / DSM 7039]; guanosine + phosphate -> guanine + alpha-D-ribose 1-phosphate (product: 8.7% phosphorolysis of substrate within 30 min) [Thermus thermophilus, Thermus thermophilus HB27 / ATCC BAA-163 / DSM 7039]; inosine + phosphate -> hypoxanthine + alpha-D-ribose 1-phosphate (product: 19.1% phosphorolysis of substrate within 30 min) [Thermus thermophilus, Thermus thermophilus HB27 / ATCC BAA-163 / DSM 7039]; no substrate: acyclovir, benzimidazole, 2,6-diaminopurine [Thermus thermophilus, Thermus thermophilus HB27 / ATCC BAA-163 / DSM 7039]
KM: 0.53 mM for guanosine (pH 7.0, 80°C) [Thermus thermophilus]; 1.01 mM for 2'-deoxyguanosine (pH 7.0, 80°C) [Thermus thermophilus]; 2.06 mM for 2'-deoxyinosine (pH 7.0, 80°C) [Thermus thermophilus]; 2.08 mM for Inosine (pH 7.0, 80°C) [Thermus thermophilus]
kcat: 173 s-1 for Inosine (pH 7.0, 80°C) [Thermus thermophilus]; 296 s-1 for guanosine (pH 7.0, 80°C) [Thermus thermophilus]; 627 s-1 for 2'-deoxyinosine (pH 7.0, 80°C) [Thermus thermophilus]; 830 s-1 for 2'-deoxyguanosine (pH 7.0, 80°C) [Thermus thermophilus]
kcat/KM: 83.2 mM-1 s-1 for Inosine (pH 7.0, 80°C) [Thermus thermophilus]; 304.3 mM-1 s-1 for 2'-deoxyinosine (pH 7.0, 80°C) [Thermus thermophilus]; 558.8 mM-1 s-1 for guanosine (pH 7.0, 80°C) [Thermus thermophilus]; 822.5 mM-1 s-1 for 2'-deoxyguanosine (pH 7.0, 80°C) [Thermus thermophilus]
Subunits: hexamer (6 * 25415, calculated) [Thermus thermophilus]
Molecular weight: 25415 Da (6 * 25415, calculated) [Thermus thermophilus]; 156000 Da (sedimentation equilibrium anlysis) [Thermus thermophilus]
Thermal stability: 80 °C (half-life 132 h) [Thermus thermophilus]
Organic solvents: 2-methyltetrahydrofuran (50%, 25% residual activity) [Thermus thermophilus]; dimethyl sulfoxide (50%, 25% residual activity) [Thermus thermophilus]; dimethylformamide (50%, 30% residual activity) [Thermus thermophilus]

Vande Voorde, J.; Quintiliani, M.; McGuigan, C.; Liekens, S.; Balzarini, J. Inhibition of pyrimidine and purine nucleoside phosphorylases by a 3,5-dichlorobenzoyl-substituted 2-deoxy-D-ribose-1-phosphate derivative (2012), Biochem. Pharmacol., 83, 1358-1363.
Organisms: Homo sapiens, Mycoplasma hyorhinis
Substrates and products: inosine + phosphate -> hypoxanthine + alpha-D-ribose 1-phosphate [Homo sapiens, Mycoplasma hyorhinis]
Inhibitors (-): 3,5-bis-(4-chlorobenzoyl)-alpha-D-ribose 1-phosphate [Homo sapiens]; 3,5-bis-(4-chlorobenzoyl)-alpha-D-ribose 1-phosphate (competitive inhibition with regard to inosine) [Mycoplasma hyorhinis]
IC50: 0.27 mM for 3,5-bis-(4-chlorobenzoyl)-alpha-D-ribose 1-phosphate (pH 7.6, 37°C) [Mycoplasma hyorhinis]; 0.372 mM for 3,5-bis-(4-chlorobenzoyl)-alpha-D-ribose 1-phosphate (pH 7.6, 37°C) [Homo sapiens]
KM: 0.491 mM for Inosine (pH 7.6, 37°C) [Homo sapiens]; 1.796 mM for Inosine (pH 7.6, 37°C) [Mycoplasma hyorhinis]

Mikleusevic, G.; Stefanic, Z.; Narczyk, M.; Wielgus-Kutrowska, B.; Bzowska, A.; Luic, M. Validation of the catalytic mechanism of Escherichia coli purine nucleoside phosphorylase by structural and kinetic studies (2011), Biochimie, 93, 1610-1622.
Organisms: Escherichia coli
Protein: deoD (P0ABP8)
Substrates and products: 7-methylguanosine + phosphate -> 7-methylguanine + alpha-D-ribose 1-phosphate; adenosine + phosphate -> adenine + alpha-D-ribose 1-phosphate; guanosine + phosphate -> guanine + alpha-D-ribose 1-phosphate; inosine + phosphate -> hypoxanthine + alpha-D-ribose 1-phosphate; catalysis involves protonation of the purine base at position N7 by residue Asp204, which is triggered by Arg217
Specific activity: 0.041 µmol/min/mg (substrate inosine, mutant R217A, pH 7.0, 25°C); 0.05 µmol/min/mg (substrate adenosine, mutant D204A, pH 7.0, 25°C); 0.06 µmol/min/mg (substrate guanosine, mutant D204A, pH 7.0, 25°C); 0.07 µmol/min/mg (substrate adenosine, mutant D204N, pH 7.0, 25°C); 0.07 µmol/min/mg (substrate guanosine, mutant D204A/R217A, pH 7.0, 25°C); 0.09 µmol/min/mg (substrate guanosine, mutant R24A, pH 7.0, 25°C); 0.09 µmol/min/mg (substrate inosine, mutant D204A, pH 7.0, 25°C); 0.13 µmol/min/mg (substrate adenosine, mutant D204A/R217A, pH 7.0, 25°C); 0.14 µmol/min/mg (substrate inosine, mutant D204A/R217A, pH 7.0, 25°C); 0.18 µmol/min/mg (substrate inosine, mutant R24A, pH 7.0, 25°C); 0.36 µmol/min/mg (substrate adenosine, mutant R24A, pH 7.0, 25°C); 0.36 µmol/min/mg (substrate guanosine, mutant R217A, pH 7.0, 25°C); 1.4 µmol/min/mg (substrate inosine, mutant D204N, pH 7.0, 25°C); 2.1 µmol/min/mg (substrate guanosine, mutant D204N, pH 7.0, 25°C); 6.3 µmol/min/mg (substrate adenosine, mutant R217A, pH 7.0, 25°C); 6.4 µmol/min/mg (substrate 7-methylguanosine, mutant R24A, pH 7.0, 25°C); 6.9 µmol/min/mg (substrate 7-methylguanosine, mutant D204N, pH 7.0, 25°C); 20 µmol/min/mg (substrate 7-methylguanosine, mutant D204A, pH 7.0, 25°C); 21.3 µmol/min/mg (substrate 7-methylguanosine, mutant R217A, pH 7.0, 25°C); 21.4 µmol/min/mg (substrate 7-methylguanosine, wild-type, pH 7.0, 25°C); 46.9 µmol/min/mg (substrate 7-methylguanosine, mutant D204A/R217A, pH 7.0, 25°C); 58.5 µmol/min/mg (substrate adenosine, wild-type, pH 7.0, 25°C); 60.4 µmol/min/mg (substrate guanosine, wild-type, pH 7.0, 25°C); 103.2 µmol/min/mg (substrate inosine, wild-type, pH 7.0, 25°C)
Variants: D204A (0.1% of wild-type activity towards inosine, adenosine and guanosine); D204A/R217A (about 0.2% of wild-type activity towards inosine, adenosine and guanosine); D204N (less than about 4% of wild-type activity towards inosine, adenosine and guanosine); R217A (about 0.5% of wild-type activity towards inosine and guanosine, 10.8% of activity towards adenosine); R24A (absence of a conformational change upon binding of phosphate, about 0.2 to 0.6% of wild-type activity towards inosine, adenosine and guanosine)
Crystal structure: crystal structures of the wild type in complexes with phosphate and sulfate, respectively, and of the R24A mutant in complex with phosphate/sulfate, to about 2 A resolution. The structural data show that previously observed conformational change is a result of the phosphate binding and its interaction with residue Arg24
Cloning: expression in Escherichia coli
Names used: DeoD

Zhu, S.; Ren, L.; Wang, J.; Zheng, G.; Tang, P. Two-step efficient synthesis of 5-methyluridine via two thermostable nucleoside phosphorylase from Aeropyrum pernix (2012), Bioorg. Med. Chem. Lett., 22, 2102-2104.
Organisms: Aeropyrum pernix
Substrates and products: guanosine + phosphate -> guanine + alpha-D-ribose 1-phosphate
Cloning: expression in Escherichia coli
Application: synthesis (two-step efficient synthesis of 5-methyluridine, a intermediate in the synthesis of anti-AIDS drug such as stavudine and zidovudine)

Wielgus-Kutrowska, B.; Breer, K.; Hashimoto, M.; Hikishima, S.; Yokomatsu, T.; Narczyk, M.; Dyzma, A.; Girstun, A.; Staro?, K.; Bzowska, A. Trimeric purine nucleoside phosphorylase: exploring postulated one-third-of-the-sites binding in the transition state (2012), Bioorg. Med. Chem., 20, 6758-6769.
Organisms: Bos taurus
Substrates and products: 7-methylguanosine + phosphate -> 7-methylguanine + alpha-D-ribose 1-phosphate; guanosine + phosphate -> guanine + alpha-D-ribose 1-phosphate; inosine + phosphate -> hypoxanthine + alpha-D-ribose 1-phosphate
Inhibitors (-): 9-(5',5'-difluoro-5'-phosphonopentyl)-9-deazaguanine; cis-1,1-difluoro-2-(tetrahydro-3-piranozyl)ethylphosphonic acid (with (hypoxanthine-9-yl)methyl aglycone)
Ki: 0.0069 mM for 9-(5',5'-difluoro-5'-phosphonopentyl)-9-deazaguanine (wild-type, pH not specified in the publication, temperature not specified in the publication); 0.063 mM for cis-1,1-difluoro-2-(tetrahydro-3-piranozyl)ethylphosphonic acid (wild-type, pH not specified in the publication, temperature not specified in the publication)
KM: 0.0134 mM for Inosine (wild-type, pH not specified in the publication, temperature not specified in the publication); 0.0168 mM for 7-methylguanosine (wild-type, pH not specified in the publication, temperature not specified in the publication); 0.05 mM for 7-methylguanosine (mutant F159W, pH not specified in the publication, temperature not specified in the publication); 0.07 mM for 7-methylguanosine (mutant F200W, pH not specified in the publication, temperature not specified in the publication); 0.245 mM for Inosine (mutant F159W, pH not specified in the publication, temperature not specified in the publication); 0.326 mM for Inosine (mutant F200W, pH not specified in the publication, temperature not specified in the publication)
Crystal structure: calorimetric titration of recombinant calf PNP complexed with immucillin H. Stoichiometry shows three immucillin molecules per enzyme trimer, enzyme does not show negative cooperativity. One-third-of-the-sites binding does not occur for trimeric enzyme

Xie, X.; Xia, J.; He, K.; Lu, L.; Xu, Q.; Chen, N. Low-molecular-mass purine nucleoside phosphorylase: characterization and application in enzymatic synthesis of nucleoside antiviral drugs (2011), Biotechnol. Lett., 33, 1107-1112.
Organisms: Bacillus subtilis, Bacillus subtilis 168, Escherichia coli, Pseudoalteromonas sp.
Substrates and products: 2'-deoxyadenosine + phosphate -> adenine + 2-deoxy-alpha-D-ribose 1-phosphate (12% of the activity with inosine) [Escherichia coli]; 2'-deoxyadenosine + phosphate -> adenine + 2-deoxy-alpha-D-ribose 1-phosphate (isoform of 816 amino acids, 1% of the activity with inosine, isoform of 702 amino acids, 15% of the activity with inosine) [Bacillus subtilis, Bacillus subtilis 168]; 2'-deoxyadenosine + phosphate -> 2-deoxy-alpha-D-ribose 1-phosphate + adenine (10% of the activity with inosine) [Pseudoalteromonas sp.]; 2'-deoxyguanosine + phosphate -> guanine + 2-deoxy-alpha-D-ribose 1-phosphate (20% of the activity with inosine) [Escherichia coli]; 2'-deoxyguanosine + phosphate -> guanine + 2-deoxy-alpha-D-ribose 1-phosphate (isoform of 816 amino acids, 17% of the activity with inosine, isoform of 702 amino acids, 18% of the activity with inosine) [Bacillus subtilis, Bacillus subtilis 168]; 2'-deoxyinosine + phosphate -> hypoxanthine + 2-deoxy-alpha-D-ribose 1-phosphate (22% of the activity with inosine) [Escherichia coli]; 2'-deoxyinosine + phosphate -> hypoxanthine + 2-deoxy-alpha-D-ribose 1-phosphate (isoform of 816 amino acids, 23% of the activity with inosine, isoform of 702 amino acids, 31% of the activity with inosine) [Bacillus subtilis]; adenosine + phosphate -> adenine + alpha-D-ribose 1-phosphate (41% of the activity with inosine) [Escherichia coli]; adenosine + phosphate -> adenine + alpha-D-ribose 1-phosphate (45% of the activity with inosine) [Pseudoalteromonas sp.]; adenosine + phosphate -> adenine + alpha-D-ribose 1-phosphate (isoform of 816 amino acids, 1% of the activity with inosine, isoform of 702 amino acids, 48% of the activity with inosine) [Bacillus subtilis, Bacillus subtilis 168]; deoxyinosine + phosphate -> hypoxanthine + 2-deoxy-alpha-D-ribose 1-phosphate (14% of the activity with inosine) [Pseudoalteromonas sp.]; deoxyinosine + phosphate -> hypoxanthine + 2-deoxy-alpha-D-ribose 1-phosphate (19% of the activity with inosine) [Pseudoalteromonas sp.]; guanosine + phosphate -> guanine + alpha-D-ribose 1-phosphate (56% of the activity with inosine) [Pseudoalteromonas sp.]; guanosine + phosphate -> guanine + alpha-D-ribose 1-phosphate (66% of the activity with inosine) [Escherichia coli]; guanosine + phosphate -> guanine + alpha-D-ribose 1-phosphate (isoform of 816 amino acids, 87% of the activity with inosine, isoform of 702 amino acids, 46% of the activity with inosine) [Bacillus subtilis, Bacillus subtilis 168]; inosine + phosphate -> hypoxanthine + alpha-D-ribose 1-phosphate [Bacillus subtilis, Escherichia coli, Pseudoalteromonas sp., Bacillus subtilis 168]
KM: 0.00031 mM for Inosine (isoform of 816 amino acids, pH 7.0, 37°C) [Bacillus subtilis]; 0.00045 mM for Inosine (pH 7.0, 37°C) [Pseudoalteromonas sp.]; 0.00085 mM for Inosine (pH 7.0, 37°C) [Escherichia coli]; 0.012 mM for Inosine (isoform of 702 amino acids, pH 7.0, 37°C) [Bacillus subtilis]
kcat: 3900 s-1 for Inosine (isoform of 702 amino acids, pH 7.0, 37°C) [Bacillus subtilis]; 6200 s-1 for Inosine (pH 7.0, 37°C) [Escherichia coli]; 7000 s-1 for Inosine (pH 7.0, 37°C) [Pseudoalteromonas sp.]; 12000 s-1 for Inosine (isoform of 816 amino acids, pH 7.0, 37°C) [Bacillus subtilis]
kcat/KM: 74000 mM-1 s-1 for Inosine (pH 7.0, 37°C) [Escherichia coli]; 160000 mM-1 s-1 for Inosine (pH 7.0, 37°C) [Pseudoalteromonas sp.]; 320000 mM-1 s-1 for Inosine (isoform of 702 amino acids, pH 7.0, 37°C) [Bacillus subtilis]; 3900000 mM-1 s-1 for Inosine (isoform of 816 amino acids, pH 7.0, 37°C) [Bacillus subtilis]
Cloning: expression in Escherichia coli [Bacillus subtilis, Escherichia coli, Pseudoalteromonas sp.]